UreR regulon
Burkholderia glumae BGR1, RegPrecise 3

Regulator family: GntR/Others
Regulator locus tag: bglu_1g05370
Regulog: UreR - Burkholderia
Regulator type: Transcription factor
Size: 4 genes in 2 operons
Method: comparative genomics reconstruction; positions are relative to the first gene's start codon

Regulated operons:
- ureR. Sites: ACTGGTCATACCAGT at -161 (score 5.7); GCCGGTCTGACCGCC at -25 (score 4.6). Genes: ureR (bglu_1g05370): Transcriptional regulator, GntR family.
- dctA-allH-ureH. Sites: GGCGGTCAGACCGGC at -205 (score 4.6); ACTGGTATGACCAGT at -69 (score 5.7). Genes: dctA (bglu_1g05380): C4-dicarboxylate transport protein; allH (bglu_1g05390): Allantoicase (EC 3.5.3.4); ureH (bglu_1g05400): Ureidoglycolate hydrolase (EC 3.5.3.19).
